UDP-N-acetyl-alpha-D-glucosamine biosynthesis in Shewanella halifaxensis (strain HAW-EB4)

Class: Nucleotide-sugar biosynthesis

Sub-pathway: N-acetyl-alpha-D-glucosamine 1-phosphate from alpha-D-glucosamine 6-phosphate (route II)
Step 2 of 2: Bifunctional protein GlmU, gene glmU (Shal_4288), UniProt B0TQE8, EC 2.7.7.23, 2.3.1.157
  alpha-D-glucosamine 1-phosphate + acetyl-CoA = N-acetyl-alpha-D-glucosamine 1-phosphate + CoA + H(+) [RHEA:13725]
  N-acetyl-alpha-D-glucosamine 1-phosphate + UTP + H(+) = UDP-N-acetyl-alpha-D-glucosamine + diphosphate [RHEA:13509]
  Cofactors: Mg(2+)
  Location: Cytoplasm
  Function: Catalyzes the last two sequential reactions in the de novo biosynthetic pathway for UDP-N-acetylglucosamine (UDP-GlcNAc). The C-terminal domain catalyzes the transfer of acetyl group from acetyl coenzyme A to glucosamine-1-phosphate (GlcN-1-P) to produce N-acetylglucosamine-1-phosphate (GlcNAc-1-P), which is converted into UDP-GlcNAc by the transfer of uridine 5-monophosphate (from uridine 5-triphosphate), a reaction catalyzed by the N-terminal domain.
  Evidence for the pathway: by sequence model

Sub-pathway: UDP-N-acetyl-alpha-D-glucosamine from N-acetyl-alpha-D-glucosamine 1-phosphate
Step 1 of 1: Bifunctional protein GlmU, gene glmU (Shal_4288), UniProt B0TQE8, EC 2.7.7.23, 2.3.1.157
  alpha-D-glucosamine 1-phosphate + acetyl-CoA = N-acetyl-alpha-D-glucosamine 1-phosphate + CoA + H(+) [RHEA:13725]
  N-acetyl-alpha-D-glucosamine 1-phosphate + UTP + H(+) = UDP-N-acetyl-alpha-D-glucosamine + diphosphate [RHEA:13509]
  Cofactors: Mg(2+)
  Location: Cytoplasm
  Evidence for the pathway: by sequence model
